Proof of Concept: A review on how network and systems biology approaches aid in the discovery of potent anticancer drug combinations
Proof of Concept: A review on how network and systems biology approaches aid in the discovery of potent anticancer drug combinations. Asfar S. Azmi, et al. Mol Cancer Ther. ;9(12):3137-3144. PMC3058926, F4

Pathway network modeling of statistically enriched local networks involved in the re-activation of p53 in Capan-2 cells post 32 hr treatment as described in . Note: interaction with cadherin anti-tumor module, NF-κB, p53 stabilizing protein EGR1 and CREBBP, and the MDM2 negative regulator CARF (known to further drives p53 reactivation and apoptosis).

Text mining of the figure suggests these Homo sapiens genes: CREBBP, CDH1, RELA, RELB, TP53, CDKN2AIP, EGR1, CARF, LAT, FLNC
Text mining of the figure suggests these Mus musculus genes: Crebbp, Cdh1, Rela, Relb, Cdkn2aip, Egr1, Carf, Lat, Flnc
